VAV1 (vav 1 guanine nucleotide exchange factor)
Signalling relations curated in SPIKE. Organism: Homo sapiens.

- Member of: VAVs (family)
- Upstream: LCK activates (+) VAV1 by phosphorylation [Huang 2000, PMID 11005864]
- Upstream: ZAP70 activates (+) VAV1 by phosphorylation [Salojin 1999, PMID 10395678]
- Upstream: FYN activates (+) VAV1 by phosphorylation [Huang 2000, PMID 11005864]
- Upstream: SPI1 regulates (effect not stated) VAV1 by transcription regulation [Denkinger 2002, PMID 11835402]
- Interacts with: TYK2 (IP) [PMID 16189514]; PTPN6 (IP) [PMID 16189514]; PRKCQ [PMID 10725744, 14673152, 21487479]; SIAH2 (IP) [PMID 16713569]; HNRNPK (IP) [PMID 8051112, 15860232, 16713569]; SYK (IP) [PMID 10092764, 16189514]; LCP2 (IP) [PMID 9047237, 16189514]; ZYX (IP) [PMID 16713569]; RACGAP1 (IP) [PMID 16189514]; ERBB2 [PMID 16273093]; RAF1 (IP) [PMID 16189514]; FYN (IP) [PMID 16713569]; EPOR (IP) [PMID 16713569]; LAT (IP) [PMID 12186560, 16713569]; PIK3R1 (IP) [PMID 16713569]; PLCG1 (IP) [PMID 16467851, 16713569]; CDC42 (IP) [PMID 16189514, 18511940]; RHOA [PMID 18511940]; CBLB (IP) [PMID 16189514]; BLNK (IP) [PMID 9697839, 16189514]; MAPK1 [PMID 9013873]; CD19 [PMID 10706702]; IL6ST [PMID 9013873]; XRCC6 (IP) [PMID 16713569]; EGFR [PMID 10938113, 16273093]
- Interacts with: SH3BP2 [PMID 15751964, 17306257]; ARHGDIB [PMID 12386169]; ZAP70 (IP) [PMID 16189514]; PTK2B (IP) [PMID 16713569]; ZNF655 (Y2H) [PMID 15558030, 17145710]; EZH2 (IP) [PMID 16189514]; CRK [PMID 8621483]; ITK [PMID 15661896]; SHB [PMID 12084069]; TEC [PMID 7651724]; SLA (IP) [PMID 16189514]; ERBB3 [PMID 16273093]; CBL (IP) [PMID 16713569]; GRB2 (IP) [PMID 7651724, 9013873, 15558030, 16713569]; HRAS (IP) [PMID 16713569]; RAC1 [PMID 10727406, 18511940]